Class: catalytic receptor

Ligands:
- bimagrumab (antibody, binding, selective; pKd 11.8; human)

Target: activin A receptor type 2B
Family: Type II receptor serine/threonine kinases
Genes: human ACVR2B; mouse Acvr2b; rat Acvr2b